Reaction catalysed:
- 4 2-aminophenol + 3 O2 = 2 2-aminophenoxazin-3-one + 6 H2O
Rhea reactions: 4 2-aminophenol + 3 O2 = 2 2-aminophenoxazin-3-one + 6 H2O (RHEA:40963)
Cofactors recorded on its proteins: Cu(2+) (2)

Swiss-Prot proteins (2 in 2 organisms):
- Streptomyces antibioticus: phsA (Q53692)
- Streptomyces griseus subsp. griseus (strain JCM 4626 / CBS 651.72 / NBRC 13350 / KCC S-0626 / ISP 5235): griF (B1VTI5)

This is EC 1.10.3.4, o-aminophenol oxidase.
Other names: isophenoxazine synthase
Class: Oxidoreductases (EC 1.-.-.-) > Acting on diphenols and related substances as donors (EC 1.10.-.-) > With oxygen as acceptor (EC 1.10.3.-)
